Type: synthetic organic

Targets:
1. GLP-1 receptor [GLP1R] (agonist; pEC50 6.1; human; PMID 40167442)
2. GLP-1 receptor [GLP1R] (agonist; pEC50 7.3; human; PMID 40167442)

Ligand: compound 73 [PMID: 40167442]